ModelSEED biochemistry: compounds

20-hydroxy prostaglandin A1 (cpd37591): formula C20H31O5, charge -1; SMILES O=C([O-])CCCCCC[C@H]1C(=O)C=C[C@@H]1/C=C/[C@@H](O)CCCCCO; InChIKey UVENTFXDEXEMMD-OLMSDWHISA-M; synonyms (13E,15S)-15,20-dihydroxy-9-oxoprosta-10,13-dien-1-oate; 20-OH-PGA1(1-); 20-hydroxy-PGA1(1-); 20-hydroxy-prostaglandin A1(1-); ChEBI 136663; reaction: O2 + prostaglandin A1 + reduced [NADPH--hemoprotein reductase] <=> H2O + H+ + 20-hydroxy prostaglandin A1 + oxidized [NADPH--hemoprotein reductase] (rxn53328)
epitestosterone 17-O-(beta-D-glucuronate) (cpd37592): formula C25H35O8, charge -1; SMILES C[C@]12CC[C@H]3[C@@H](CC=C4CC(=O)CC[C@@]43C)[C@@H]1CC[C@H]2O[C@@H]1O[C@H](C(=O)[O-])[C@@H](O)[C@H](O)[C@H]1O; InChIKey OLPVDJDSQBQRSW-RWUBDERLSA-M; synonyms 3-oxoandrost-4-en-17alpha-yl beta-D-glucopyranosiduronate; ChEBI 136673; reaction: UDPglucuronate + epitestosterone <=> UDP + H+ + epitestosterone 17-O-(beta-D-glucuronate) (rxn53332)
N-propanoyl-L-methioninate (cpd37593): formula C8H14NO3S, charge -1; SMILES CCC(=O)N[C@@H](CCSC)C(=O)[O-]; InChIKey RBAAEQRITQHPJM-LURJTMIESA-M; synonyms (2S)-4-(methylsulfanyl)-2-propanamidobutanoate; N-propanoylmethioninate; N-propionyl-L-methioninate; N-propionylmethioninate; ChEBI 136704; reaction: L-Methionine + Propionyl-CoA <=> CoA + H+ + N-propanoyl-L-methioninate (rxn53334)
N-acetyl-beta-D-galactosaminyl-(1->3)-N-acetyl-beta-D-glucosaminyl-(1->4)-alpha-D-mannosyl-L-serine residue (cpd37594): formula C25H42N3O17R2, charge 1; SMILES *[NH2+][C@@H](CO[C@H]1O[C@H](CO)[C@@H](O[C@@H]2O[C@H](CO)[C@@H](O)[C@H](O[C@@H]3O[C@H](CO)[C@H](O)[C@H](O)[C@H]3NC(C)=O)[C@H]2NC(C)=O)[C@H](O)[C@@H]1O)C(*)=O; ChEBI 136707
N-acetyl-beta-D-galactosaminyl-(1->3)-N-acetyl-beta-D-glucosaminyl-(1->4)-6-O-phosphonato-alpha-D-mannosyl-L-serine residue (cpd37595): formula C25H41N3O20PR2, charge -1; SMILES *[NH2+][C@@H](CO[C@H]1O[C@H](COP(=O)([O-])[O-])[C@@H](O[C@@H]2O[C@H](CO)[C@@H](O)[C@H](O[C@@H]3O[C@H](CO)[C@H](O)[C@H](O)[C@H]3NC(C)=O)[C@H]2NC(C)=O)[C@H](O)[C@@H]1O)C(*)=O; ChEBI 136708
N-acetyl-beta-D-galactosaminyl-(1->3)-N-acetyl-beta-D-glucosaminyl-(1->4)-alpha-D-mannosyl-L-threonine residue (cpd37596): formula C26H44N3O17R2, charge 1; SMILES *[NH2+][C@H](C(*)=O)[C@@H](C)O[C@H]1O[C@H](CO)[C@@H](O[C@@H]2O[C@H](CO)[C@@H](O)[C@H](O[C@@H]3O[C@H](CO)[C@H](O)[C@H](O)[C@H]3NC(C)=O)[C@H]2NC(C)=O)[C@H](O)[C@@H]1O; synonyms O2-[N-acetyl-beta-D-galactosaminyl-(1->3)-N-acetyl-beta-D-glucosaminyl-(1->4)-alpha-D-mannosyl]-L-threonyl-[protein]; MetaCyc Protein-GalNAc-GlcNAc-D-mannosyl-L-Thr; ChEBI 136709
N-acetyl-beta-D-galactosaminyl-(1->3)-N-acetyl-beta-D-glucosaminyl-(1->4)-6-O-phospho-alpha-D-mannosyl-L-threonine residue (cpd37597): formula C26H43N3O20PR2, charge -1; SMILES *[NH2+][C@H](C(*)=O)[C@@H](C)O[C@H]1O[C@H](COP(=O)([O-])[O-])[C@@H](O[C@@H]2O[C@H](CO)[C@@H](O)[C@H](O[C@@H]3O[C@H](CO)[C@H](O)[C@H](O)[C@H]3NC(C)=O)[C@H]2NC(C)=O)[C@H](O)[C@@H]1O; synonyms O2-[N-acetyl-beta-D-galactosaminyl-(1->3)-N-acetyl-beta-D-glucosaminyl-(1->4)-alpha-D-(6-phospho)mannosyl]-L-threonyl-[protein]; MetaCyc Protein-GalNAc-GlcNAc-D-Man-6P-L-Thr; ChEBI 136710
an N-fatty-acyl-L-alpha-amino acid (cpd37598): formula C3H2NO3R2, charge -1; SMILES *C(=O)N[C@@H](*)C(=O)[O-]; synonyms N-fatty-acyl-L-alpha-amino acid; ChEBI 136716; reaction: H2O + H+ + an N-fatty-acyl-L-alpha-amino acid <=> Carboxylic acid + L-Amino acid (rxn53340)
5-hydroxymethyldeoxycytidine 5'-phosphate residue (cpd37599): formula C10H13N3O7PR2, charge -1; SMILES *O[C@H]1C[C@H](n2cc(CO)c(N)nc2=O)O[C@@H]1COP(*)(=O)[O-]; ChEBI 136731
N-acetyl-L-alpha-phenylglycine (cpd37600): formula C10H10NO3, charge -1; SMILES CC(=O)N[C@H](C(=O)[O-])c1ccccc1; InChIKey VKDFZMMOLPIWQQ-VIFPVBQESA-M; synonyms (2S)-acetamido(phenyl)acetate; N-acetyl-L-phenylglycinate; ChEBI 136766; reaction: Acetyl-CoA + L-Phenylglycine <=> CoA + H+ + N-acetyl-L-alpha-phenylglycine (rxn53349)
4-thiouridine 5'-phosphate residue (cpd37601): formula C9H10N2O7PR2S, charge -1; SMILES *O[C@H]1[C@@H](O)[C@H](n2ccc(=S)[nH]c2=O)O[C@@H]1COP(*)(=O)[O-]; ChEBI 136798
5-methyl-2-thiouridine 5'-phosphate residue (cpd37602): formula C10H12N2O7PR2S, charge -1; SMILES *O[C@H]1[C@@H](O)[C@H](n2cc(C)c(=O)[nH]c2=S)O[C@@H]1COP(*)(=O)[O-]; ChEBI 136799
(E)-1-(glycyl-L-cystein-S-yl)-2-(1H-indol-3-yl)acetohydroximate (cpd37603): formula C15H18N4O4S, charge 0; SMILES [NH3+][C@@H](CS/C(Cc1c[nH]c2ccccc12)=N/O)C(=O)NCC(=O)[O-]; InChIKey PQEHILHGDWJAOT-YODGCNRUSA-N; synonyms S-(indole-3-acetohydroximoyl)-L-cysteinylglycine zwitterion; indole-3-acetohydroximoyl-cysteinylglycine zwitterion; {[(2R)-2-azaniumyl-3-{[(1E)-N-hydroxy-2-(1H-indol-3-yl)ethanimidoyl]sulfanyl}propanoyl]amino}acetate; ChEBI 136831; reaction: H2O + (E)-1-(glutathione-S-yl)-2-(1H-indol-3-yl)acetohydroximate <=> L-Glutamate + (E)-1-(glycyl-L-cystein-S-yl)-2-(1H-indol-3-yl)acetohydroximate (rxn53357)
pheophytin a (cpd37604): formula C55H74N4O5, charge 0; SMILES C=Cc1c(C)c2cc3nc(c4c5[nH]c(cc6nc(cc1[nH]2)C(C)=C6CC)c(C)c5C(=O)C4C(=O)OC)[C@@H](CCC(=O)OC/C=C(\C)CCC[C@H](C)CCC[C@H](C)CCCC(C)C)[C@@H]3C; InChIKey CQIKWXUXPNUNDV-QJHQLPLASA-N; synonyms (3S,4S)-9-ethenyl-14-ethyl-21-(methoxycarbonyl)-4,8,13,18-tetramethyl-20-oxo-3-(3-oxo-3-{[(2E,7R,11R)-3,7,11,15-tetramethylhexadec-2-en-1-yl]oxy}propyl)phorbin-21-ide; ChEBI 136840; reaction: H+ + Chlorophyll a <=> Mg + pheophytin a (rxn53360)
a 3-(acyloxy)acyl derivative of bacterial toxin (cpd37605): formula C4H3O3R3, charge 0; SMILES *C(=O)CC(*)OC(*)=O; ChEBI 136853; reaction: H2O + a 3-(acyloxy)acyl derivative of bacterial toxin <=> Carboxylic acid + 3-hydroxyacyl derivative of bacterial toxin (rxn48727)
an N-acetyl-beta-D-glucosaminyl-(1->4)-N-acetyl-beta-D-glucosaminyl derivative (cpd37607): formula C16H27N2O11R, charge 0; SMILES *O[C@@H]1O[C@H](CO)[C@@H](O[C@@H]2O[C@H](CO)[C@@H](O)[C@H](O)[C@H]2NC(C)=O)[C@H](O)[C@H]1NC(C)=O; synonyms N-acetyl-beta-D-glucosaminyl-(1->4)-N-acetyl-beta-D-glucosaminides; ChEBI 136857; reaction: UDP-N-acetylglucosamine + N-Acetyl-beta-D-glucosaminyl-glycopeptide <=> UDP + H+ + an N-acetyl-beta-D-glucosaminyl-(1->4)-N-acetyl-beta-D-glucosaminyl derivative (rxn53364)
an oligoglycosyl-(1->4)-beta-D-glucosyl-(1<->1)-ceramide (cpd37608): formula C10H16NO8R3, charge 0; SMILES *O[C@H]1[C@H](O)[C@@H](O)[C@H](OC[C@H](NC(*)=O)[C@@H](*)O)O[C@@H]1CO; ChEBI 136875; reaction: H2O + an oligoglycosyl-(1->4)-beta-D-glucosyl-(1<->1)-ceramide <=> Oligoglycosylglucose + an N-acyl-sphingoid base (rxn49471)
1-O-(3,4-dihydroxy-benzoyl)-beta-D-glucose (cpd37609): formula C13H16O9, charge 0; SMILES O=C(O[C@@H]1O[C@H](CO)[C@@H](O)[C@H](O)[C@H]1O)c1ccc(O)c(O)c1; InChIKey MOBYACALHPXMHU-HMUNZLOLSA-N; synonyms 1-(3,4-dihydroxybenzoyl)-beta-D-glucose; 1-O-(3,4-dihydroxybenzoyl)-beta-D-glucopyranose; 1-O-(3,4-dihydroxybenzoyl)-beta-D-glucose; 1-O-protocatechuoyl-beta-D-glucopyranose; 1-O-protocatechuoyl-beta-D-glucose; 1-protocatechuoyl-beta-D-glucopyranose; 1-protocatechuoyl-beta-D-glucose; beta-D-glucosyl 3,4-dihydroxybenzoate; ChEBI 136876; reaction: UDP-glucose + Protocatechuate <=> UDP + 1-O-(3,4-dihydroxy-benzoyl)-beta-D-glucose (rxn53369)
5-(hydroxy)uridine 5'-phosphate residue (cpd37610): formula C9H10N2O9PR2, charge -1; SMILES *O[C@H]1[C@@H](O)[C@H](n2cc(O)c(=O)[nH]c2=O)O[C@@H]1COP(*)(=O)[O-]; synonyms 5-hydroxy-UMP(1-) residue; ChEBI 136877
O-(S-[C2-C8-saturated long-chain fatty acyl]pantetheine-4'-phosphoryl)-L-serine residue (cpd37611): formula C22H39N3O9PR3S, charge 0; SMILES *CCCCCCCC(=O)SCCNC(=O)CCNC(=O)[C@H](O)C(C)(C)COP(=O)([O-])OC[C@H]([NH2+]*)C(*)=O; ChEBI 136878
5-(carboxymethoxy)uridine 5'-phosphate residue (cpd37612): formula C11H11N2O11PR2, charge -2; SMILES *O[C@H]1[C@@H](O)[C@H](n2cc(OCC(=O)[O-])c(=O)[nH]c2=O)O[C@@H]1COP(*)(=O)[O-]; ChEBI 136879
16alpha,17alpha-estriol 3-O-(beta-D-glucuronate) (cpd37613): formula C24H31O9, charge -1; SMILES C[C@]12CC[C@@H]3c4ccc(O[C@@H]5O[C@H](C(=O)[O-])[C@@H](O)[C@H](O)[C@H]5O)cc4CC[C@H]3[C@@H]1C[C@@H](O)[C@H]2O; InChIKey UZKIAJMSMKLBQE-PHEYUCJMSA-M; synonyms 16alpha,17alpha-dihydroxyestra-1(10),2,4-trien-3-yl beta-D-glucopyranosiduronate; 16alpha,17alpha-estriol 3-O-(beta-D-glucuronide)(1-); ChEBI 136882; reaction: UDPglucuronate + 16alpha,17alpha-estriol <=> UDP + H+ + 16alpha,17alpha-estriol 3-O-(beta-D-glucuronate) (rxn53382)
16alpha,17alpha-estriol 17-O-(beta-D-glucuronate) (cpd37614): formula C24H31O9, charge -1; SMILES C[C@]12CC[C@@H]3c4ccc(O)cc4CC[C@H]3[C@@H]1C[C@@H](O)[C@H]2O[C@@H]1O[C@H](C(=O)[O-])[C@@H](O)[C@H](O)[C@H]1O; InChIKey CZGFLAQOJPXVRV-SQFONMOTSA-M; synonyms (16alpha,17alpha)-3,16-dihydroxyestra-1(10),2,4-trien-17-yl beta-D-glucopyranosiduronate; 16alpha,17alpha-estriol 17-O-(beta-D-glucuronide)(1-); 3,16alpha-dihydroxyestra-1(10),2,4-trien-17alpha-yl beta-D-glucopyranosiduronate; ChEBI 136883; reaction: UDPglucuronate + 16alpha,17alpha-estriol <=> UDP + H+ + 16alpha,17alpha-estriol 17-O-(beta-D-glucuronate) (rxn53380)
16alpha,17alpha-estriol 16-O-(beta-D-glucuronate) (cpd37615): formula C24H31O9, charge -1; SMILES C[C@]12CC[C@@H]3c4ccc(O)cc4CC[C@H]3[C@@H]1C[C@@H](O[C@@H]1O[C@H](C(=O)[O-])[C@@H](O)[C@H](O)[C@H]1O)[C@H]2O; InChIKey FQYGGFDZJFIDPU-PHEYUCJMSA-M; synonyms (16alpha,17alpha)-3,17-dihydroxyestra-1(10),2,4-trien-16-yl beta-D-glucopyranosiduronate; 16alpha,17alpha-estriol 16-beta-D-glucuronide(1-); 3,17alpha-dihydroxyestra-1(10),2,4-trien-16alpha-yl beta-D-glucopyranosiduronate; ChEBI 136884; reaction: UDPglucuronate + 16alpha,17alpha-estriol <=> UDP + H+ + 16alpha,17alpha-estriol 16-O-(beta-D-glucuronate) (rxn53381)
16beta,17beta-estriol 3-O-(beta-D-glucuronate) (cpd37616): formula C24H31O9, charge -1; SMILES C[C@]12CC[C@@H]3c4ccc(O[C@@H]5O[C@H](C(=O)[O-])[C@@H](O)[C@H](O)[C@H]5O)cc4CC[C@H]3[C@@H]1C[C@H](O)[C@@H]2O; InChIKey UZKIAJMSMKLBQE-FFLBMIEMSA-M; synonyms (16beta,17beta)-16,17-dihydroxyestra-1(10),2,4-trien-3-yl beta-D-glucopyranosiduronate; 16beta,17beta-dihydroxyestra-1(10),2,4-trien-3-yl beta-D-glucopyranosiduronate; 16beta,17beta-estriol 3-beta-D-glucuronide(1-); ChEBI 136885; reaction: UDPglucuronate + 16beta,17beta-estriol <=> UDP + H+ + 16beta,17beta-estriol 3-O-(beta-D-glucuronate) (rxn53376)
16beta,17beta-estriol 16-O-(beta-D-glucuronate) (cpd37617): formula C24H31O9, charge -1; SMILES C[C@]12CC[C@@H]3c4ccc(O)cc4CC[C@H]3[C@@H]1C[C@H](O[C@@H]1O[C@H](C(=O)[O-])[C@@H](O)[C@H](O)[C@H]1O)[C@@H]2O; InChIKey FQYGGFDZJFIDPU-FFLBMIEMSA-M; synonyms (16beta,17beta)-3,17-dihydroxyestra-1(10),2,4-trien-16-yl beta-D-glucopyranosiduronate; 16beta,17beta-estriol 16-O-(beta-D-glucuronide)(1-); 16beta,17beta-estriol 16-beta-D-glucuronide(1-); 3,17beta-dihydroxyestra-1(10),2,4-trien-16beta-yl beta-D-glucopyranosiduronate; ChEBI 136886; reaction: UDPglucuronate + 16beta,17beta-estriol <=> UDP + H+ + 16beta,17beta-estriol 16-O-(beta-D-glucuronate) (rxn53377)
a 2'-unsubstituted isoflavone (cpd37619): formula C15HO2R9, charge 0; SMILES *c1cc(-c2c(*)oc3c(*)c(*)c(*)c(*)c3c2=O)c(*)c(*)c1*; ChEBI 136891; reaction: O2 + a 2'-unsubstituted isoflavone + reduced [NADPH--hemoprotein reductase] <=> H2O + H+ + a 2'-hydroxyisoflavone + oxidized [NADPH--hemoprotein reductase] (rxn49229)
a 5'-(5'-triphosphoguanosine)-(purine-ribonucleoside) residue (cpd37620): formula C15H19N5O17P3R2, charge -3; SMILES *O[C@H]1[C@@H](O)[C@H](*)O[C@@H]1COP(=O)([O-])OP(=O)([O-])OP(=O)([O-])OC[C@H]1O[C@@H](n2cnc3c(=O)[nH]c(N)nc32)[C@H](O)[C@@H]1O; ChEBI 136896
O-(S-3S-hydroxy-3-methylglutarylpantetheine-4'-phosphoryl)-L-serine residue (cpd37621): formula C20H33N3O12PR2S, charge -1; SMILES *[NH2+][C@@H](COP(=O)([O-])OCC(C)(C)[C@@H](O)C(=O)NCCC(=O)NCCSC(=O)CC(C)(O)CC(=O)[O-])C(*)=O; ChEBI 136897